CHAT histone acetyltransferase complex
Organism: Drosophila melanogaster
Complex Portal accession: CPX-2774
Also called: Chiffon histone acetyltransferase complex

Histone acetyltransferase required for histone H3 acetylation.

Gene Ontology: H3 histone acetyltransferase activity (GO:0010484); H3 histone acetyltransferase complex (GO:0070775)

Components:
- Ada3 (UniProt M9PHZ1)
- Ada2b (Transcriptional adapter 2b, UniProt Q8I8V0-2)
- chif (Protein chiffon, UniProt Q9NK54)
- Gcn5 (UniProt Q9VTZ1)
- Sgf29 (SAGA-associated factor 29kDa, UniProt Q9W2I4)

EC: 2.3.1.48
Evidence: biological system reconstruction evidence based on inference from background scientific knowledge used in manual assertion (ECO:0005547)
References: PMID 30559249, PMID 32735945, PMID 32739556